Relations of Homo sapiens GSTA4 in HumanCyc, through Pathway Commons
The pairs below are inferred automatically from reactions and complexes. Any citations are for those, not for the pair itself.

GSTA4 catalyses a step that follows the step catalysed by ESD [PMID 4436331]; ETHE1 [PMID 19136963, 23144459]; GSR [PMID 923580, 947404, 1569062, 4448168, 8182750, 8203914 and 20 more]; GSS [PMID 7646467, 8182750, 8203914, 8331657, 8431482, 9551553 and 17 more]; HAGH; N6AMT1 [PMID 21193388]; TRMT112 [PMID 21193388]; TST [PMID 25225291].
GSTA4 catalyses a step that precedes the step catalysed by CLCN6; SLC4A10; SLC4A8 [PMID 11133997].
GSTA4 controls consumption of 1-chloro-2,4-dinitrobenzene [PMID 8182750, 8203914, 8331657, 8431482, 9551553, 9839448 and 16 more].
GSTA4 controls production of S-(2,4-dinitrophenyl)glutathione(1-) [PMID 8182750, 8203914, 8331657, 8431482, 9551553, 9839448 and 15 more]; chloride.